MNXR204610: reaction in the MetaNetX namespace

Reaction: Demethylated antipyrine [side 1] = Demethylated antipyrine [side 2]
Mass and charge balanced. Transport between compartments.
Compounds:
- Demethylated antipyrine (MNXM1364663; chebi:190738), C10H10N2O, charge 0, SMILES CC1=CC(=O)N(C2=CC=CC=C2)N1

The same reaction in each source database:
- VMH DMANTIPYRINEte: demethylated antipyrine [extracellular] => demethylated antipyrine [cytosol]
